4-O-(alpha-L-rhamnopyranosyl)-hydroxybenzoate methyl ester (cpd35414) in ModelSEED biochemistry

formula C14H18O7, charge 0, mass 298.292; SMILES COC(=O)c1ccc(O[C@@H]2O[C@@H](C)[C@H](O)[C@@H](O)[C@H]2O)cc1; InChIKey ZNDWGXURYUDEAT-FNZUUINPSA-N

MetaCyc CPD-18690

Formed in:
- dTDP-rhamnose + 4-hydroxybenzoate methyl ester => H+ + dTDP + 4-O-(alpha-L-rhamnopyranosyl)-hydroxybenzoate methyl ester (rxn42593, EC 2.4.1.M3)
Consumed in:
- S-Adenosyl-L-methionine + 4-O-(alpha-L-rhamnopyranosyl)-hydroxybenzoate methyl ester <=> S-Adenosyl-homocysteine + H+ + O-methyl-4-O-(2-O-methyl-alpha-L-rhamnopyranosyl)-hydroxybenzoate (rxn44062)